Curated chemical-gene interactions, Comparative Toxicogenomics Database
Organism: Homo sapiens

The compound results in decreased expression of protein:
- SNCA (PMID 32489702)

The compound results in decreased expression of protein mutant form:
- SNCA (PMID 32489702)

Interactions in context:
- 2-(4-morpholinyl)-8-phenyl-4H-1-benzopyran-4-one inhibits the reaction [[the compound co-treated with APP protein] results in increased phosphorylation of AKT1 protein] (PMID 35024177)
- [the compound co-treated with APP protein] results in increased phosphorylation of AKT1 protein (PMID 35024177)
- [the compound co-treated with SNCA protein mutant form] results in increased phosphorylation of AKT1 protein (PMID 32489702)
- [SNCA protein mutant form co-treated with the compound] results in increased phosphorylation of AKT1 protein (PMID 32489702)
- 2-(4-morpholinyl)-8-phenyl-4H-1-benzopyran-4-one inhibits the reaction [[the compound co-treated with APP protein] results in increased expression of and affects the localization of NFE2L2 protein] (PMID 35024177)
- 2-(4-morpholinyl)-8-phenyl-4H-1-benzopyran-4-one inhibits the reaction [[the compound co-treated with APP protein] results in increased expression of HMOX1 protein] (PMID 35024177)
- 2-(4-morpholinyl)-8-phenyl-4H-1-benzopyran-4-one inhibits the reaction [[the compound co-treated with APP protein] results in increased expression of NQO1 protein] (PMID 35024177)
- 2-(4-morpholinyl)-8-phenyl-4H-1-benzopyran-4-one inhibits the reaction [[the compound co-treated with APP protein] results in increased phosphorylation of GSK3B protein] (PMID 35024177)
- 2-(4-morpholinyl)-8-phenyl-4H-1-benzopyran-4-one inhibits the reaction [the compound inhibits the reaction [APP protein results in increased abundance of amyloid beta-protein (1-40)]] (PMID 35024177)
- [the compound co-treated with APP protein] results in decreased expression of KEAP1 protein (PMID 35024177)
- [the compound co-treated with APP protein] results in increased expression of and affects the localization of NFE2L2 protein (PMID 35024177)
- [the compound co-treated with APP protein] results in increased expression of HMOX1 mRNA (PMID 35024177)
- [the compound co-treated with APP protein] results in increased expression of HMOX1 protein (PMID 35024177)
- [the compound co-treated with APP protein] results in increased expression of NQO1 mRNA (PMID 35024177)
- [the compound co-treated with APP protein] results in increased phosphorylation of GSK3B protein (PMID 35024177)
- the compound inhibits the reaction [APP protein results in increased abundance of amyloid beta-protein (1-40)] (PMID 35024177)
- the compound inhibits the reaction [APP protein results in increased abundance of amyloid beta-protein (1-42)] (PMID 35024177)
- the compound inhibits the reaction [APP protein results in increased expression of APP protein] (PMID 35024177)
- the compound inhibits the reaction [APP protein results in increased expression of BACE1 mRNA] (PMID 35024177)
- the compound inhibits the reaction [APP protein results in increased expression of PSEN1 mRNA] (PMID 35024177)
- the compound inhibits the reaction [APP protein results in increased expression of PSEN2 mRNA] (PMID 35024177)
- [the compound co-treated with SNCA protein mutant form] results in increased phosphorylation of MTOR protein (PMID 32489702)
- [the compound co-treated with SNCA protein mutant form] results in increased phosphorylation of PRKACA protein (PMID 32489702)
- [SNCA protein mutant form co-treated with the compound] results in increased phosphorylation of PRKACA protein (PMID 32489702)
- [the compound co-treated with SNCA protein mutant form] results in increased expression of PSMB8 mRNA (PMID 32489702)
- [the compound co-treated with SNCA protein mutant form] results in increased expression of PSMB8 protein (PMID 32489702)
- [SNCA protein mutant form co-treated with the compound] results in increased expression of PSMB8 protein (PMID 32489702)
- [the compound co-treated with SNCA protein mutant form] results in increased phosphorylation of RPS6KB1 protein (PMID 32489702)
- [SNCA protein mutant form co-treated with the compound] results in increased phosphorylation of RPS6KB1 protein (PMID 32489702)
- the compound inhibits the reaction [Chloroquine results in increased expression of SNCA protein mutant form] (PMID 32489702)

Effects on cell and tissue processes:
- the compound inhibits the reaction [SNCA protein mutant form results in decreased cell population proliferation], in Pars Compacta, Dopaminergic Neurons (PMID 32489702)
- the compound inhibits the reaction [SNCA protein mutant form affects locomotion involved in locomotory behavior] (PMID 32489702)

Compound: oxyphylla A (MeSH C000624958)
